MNXR194698: reaction in the MetaNetX namespace

Reaction: N(epsilon)-GMP-L-lysyl-[protein] (MNXM1090793) + a 5'-end diphospho-ribonucleoside in mRNA (MNXM1135064) = L-lysyl-[protein] (MNXM1091310) + a 5'-end (5'-triphosphoguanosine)-ribonucleoside in mRNA (MNXM1135065)
Not balanced or not checked.

The same reaction in each source database:
- Rhea 67016: N(epsilon)-GMP-L-lysyl-[protein] + a 5'-end diphospho-ribonucleoside in mRNA + 2 H(+) = a 5'-end (5'-triphosphoguanosine)-ribonucleoside in mRNA + L-lysyl-[protein]
